Organism: Pseudomonas aeruginosa PAO1
Source: PAMDB

Proteins:
5-methylthioadenosine phosphorylase MtnP S-methyl-5'-thioinosine phosphorylase (PA3004)

Metabolites:
phosphate; S-methyl-5%27-thioadenosine; adenine; S-methyl-5-thio-alpha-D-ribose+1-phosphate

Pathway: S -methyl-5'-thioadenosine degradation II (PWY-6756)